# LysG regulon

Organism: Corynebacterium efficiens YS-314
Source: RegPrecise 3
Regulator type: Transcription factor
Size: 2 genes in 2 operons
Method: comparative genomics reconstruction; positions are relative to the first gene's start codon

Regulated operons:
- lysG. Site: TGAACCCGATCCA at 1 (score 5). Genes: lysG (CE1358): Lysine transport transcriptional regulatory protein LysG, LysR.
- lysE. Site: TGGATCGGGTTCA at -63 (score 5). Genes: lysE (CE1357): Lysine export protein.

Biological process: Amino acid efflux
Effector: Lysine; Histidine; Arginine
Regulator family: LysR
Regulator locus tag: CE1358
Regulog: LysG - Corynebacteriaceae
